CPD-17877 (cpd36673) in ModelSEED biochemistry

formula C30H36N3O15PRS, charge -2; SMILES *[NH2+][C@@H](COP(=O)([O-])OCC(C)(C)[C@@H](O)C(=O)NCCC(=O)NCCSC(=O)C1C(=O)c2c(cc3cc(O)cc(O)c3c2O)C[C@@]1(O)CC(=O)CC(N)=O)C(*)=O

Synonyms: a 4-(3-acetyl-2,5,7,10-tetrahydroxy-4-oxo-2,3,4,trihydroanthracen-2yl)-3-oxobutanamyl-ACP; a 4-(3-acetyl-2,5,7,10-tetrahydroxy-4-oxo-3-hydroanthracen-2-yl)-3-oxobutanamyl-ACP; a 4-(3-acetyl-2,5,7,10-tetrahydroxy-4-oxo-3-hydroanthracen-2-yl)-3-oxobutanamyl-[acp]

MetaCyc CPD-17877

Formed in:
- 7 H+ + 8 Malonyl-CoA + Malonamoyl-CoA + ACP <=> 2 H2O + 9 CoA + 8 CO2 + CPD-17877 (rxn42032)
Consumed in:
- CPD-17877 <=> ACP + 12a-deshydroxy-desmethylanthrotainin (rxn44403)